# gamma-crystallin
KEGG ortholog K23483
Symbol: CRYG

Diseases
Cataract (H01202)

Functional classification
KEGG Orthology (KO) > Not Included in Pathway or Brite > Unclassified: signaling and cellular processes > Structural proteins

Genes in model organisms
Homo sapiens (human): CRYGA, CRYGB, CRYGC, CRYGD, CRYGS, CRYGN
Mus musculus (house mouse): Cryga, Crygb, Crygc, Crygd, Cryge, Crygf, Crygs, Crygn
Rattus norvegicus (rat): Crygc, Crygd, Cryge, Crygn, Crygb, Cryga, Crygs, Crygf
Danio rerio (zebrafish): crygm2d20, crygm2d12, crygm2d11, crygm2d10, crygm2d19, crygmx, crygm4, crygm2d6, crygm2d18, crygm2d13, crygm2d8, crygm2d15, crygn2, crygm5, crygm2c, crygn1, crygm1, crygm3, crygs2, crygs4, crygs1, crygs3, crygm2a, crybgx, crygm2d1, crygm2b, crygm6, crygm7, crygmxl1, crygmxl2, crygm2f, crygm2d5, crygm2d2, crygm2d17, crygm2d7, crygm2d21, crygm2e, zgc:153846, crygm2d3, crygm2d4, si:dkey-57a22.14, si:dkey-57a22.15, crygm2d14, crygm2d16, crygm2d9

Cross-references
GO: 0005212

References
Meakin SO et al. Gamma-crystallins of the human eye lens: expression analysis of five members of the gene family. Mol Cell Biol 7:2671-9 (1987) PMID:3670288
den Dunnen JT et al. Two human gamma-crystallin genes are linked and riddled with Alu-repeats. Gene 38:197-204 (1985) PMID:4065573
